Data on one enzyme class from the literature (BRENDA) (part 2 of 2)
Natural substrates and products in Danio rerio: succinyl-CoA + enzyme N6-(dihydrolipoyl)lysine -> CoA + enzyme N6-(S-succinyldihydrolipoyl)lysine [Kessler 2015]
Function in Danio rerio: malfunction (loss of dihydrolipoyl succinyltransferase leads to reduced resting heart rate in the zebrafish, enzyme deficiency causes the embryonic lethal, recessive zebrafish mutant schneckentempo ste phenotype. Homozygous ste mutants exhibit a severely reduced resting heart rate with normal atrio-ventricular conduction and contractile function. External electrical pacing reveals that defective excitation generation in cardiac pacemaker cells underlies bradycardia in ste-/- mutants. ATP levels are significantly diminished in ste-/- mutant embryos) [Kessler 2015]; metabolism (dihydrolipoyl succinyltransferase catalyzes the citric acid cycle within the 2-oxoglutarate dehydrogenase complex) [Kessler 2015]; physiological function (the mitochondrial enzyme dihydrolipoyl succinyltransferase is an essential player in the citric acid cycle that warrants proper ATP production. The enzyme plays an essential role in the modulation of the vertebrate heart rate by controlling ATP production in the heart) [Kessler 2015]
Localisation in Danio rerio: mitochondrion (the enzyme localizes to the mitochondrial matrix) [Kessler 2015]
Source tissue in Danio rerio: heart [Kessler 2015]
Variants in Danio rerio: generation of enzyme knockout mutants, the zebrafish mutant schneckentempo, phenotype ste, exhibits bradycardia. The ste mutation is a guanine to adenine nucleotide transition in the splice donor site of intron 5 of the zdlst gene, ENSDARG00000014230 [Kessler 2015]
Cloning in Danio rerio: gene zdlst, DNA and amino acid sequence determination and analysis, genetic fine-mapping, and quantitative real-time PCR enzyme expression analysis [Kessler 2015]
Natural substrates and products in Macaca fuscata: succinyl-CoA + dihydrolipoamide -> CoA + S-succinyldihydrolipoamide [Takase 1996]
Source tissue in Macaca fuscata: cerebral cortex [Takase 1996]; heart [Takase 1996]; hippocampus [Takase 1996]; kidney [Takase 1996]; locus ceruleus [Takase 1996]; Meynert's basal nucleus [Takase 1996]; substantia nigra [Takase 1996]
Natural substrates and products in Xanthomonas citri: succinyl-CoA + enzyme N6-(dihydrolipoyl)lysine -> CoA + enzyme N6-(S-succinyldihydrolipoyl)lysine [Chen 2019]
Inhibitors (-) in Xanthomonas citri: 2-(methylsulfonyl)-5-(4-fluoro-3-((prop-2-yn-1-yloxy)methyl)-phenyl)-1,3,4-oxadiazole [Chen 2019]; no activity with 5-(4-fluoro-3-((prop-2-yn-1-yloxy)methyl)phenyl)-1,3,4-oxadiazol-2-ol [Chen 2019]
IC50 in Xanthomonas citri: 0.01753 mM for 2-(methylsulfonyl)-5-(4-fluoro-3-((prop-2-yn-1-yloxy)methyl)-phenyl)-1,3,4-oxadiazole (at pH 7.2 and 28°C) [Chen 2019]
Subunits in Xanthomonas citri: x * 45000, SDS-PAGE [Chen 2019]
Natural substrates and products in Komagataeibacter xylinus: succinyl-CoA + dihydrolipoamide -> CoA + S-succinyldihydrolipoamide [De Kok 1980]
Subunits in Komagataeibacter xylinus: dodecamer (12 * 75000, E2, gel filtration, SDS-PAGE) [De Kok 1980]
Molecular weight in Komagataeibacter xylinus: 75000 Da (12 * 75000, E2, gel filtration, SDS-PAGE) [De Kok 1980]; 900000 Da (analytical ultracentrifugation) [De Kok 1980]
Natural substrates and products in Coxiella burnetii: succinyl-CoA + dihydrolipoamide -> CoA + S-succinyldihydrolipoamide [Nguyen 1999]
Molecular weight in Coxiella burnetii: 50000 Da (SDS-PAGE) [Nguyen 1999]
Cloning in Coxiella burnetii: sucB gene cloned by immunological screening of a lambda EMBL3 genomic library from strain Nine Mile DNA, expressed in Escherichia coli [Nguyen 1999]
Application in Coxiella burnetii: medicine (enzyme may serve as a potential target antigen for diagnostic assays for Q fever) [Nguyen 1999]
Natural substrates and products in Corynebacterium glutamicum: succinyl-CoA + dihydrolipoamide -> CoA + S-succinyldihydrolipoamide [Knapp 2000]
Function in Corynebacterium glutamicum: physiological function (isolated isoform AceF has solely transacetylase activity and no transsuccinylase activity. Oxoglutarate dehydrogenase complex OdhA specifically converts 2-oxoglutarate to succinyl-coenzyme A but fully relies on the lipoyl residues provided by AceF involved in the reactions to convert pyruvate to acetyl-CoA. Presence of isoform AceF is required for both oxoglutarate dehydrogenase and pyruvate dehydrogenase activity) [Hoffelder 2010]
Natural substrates and products in Brucella melitensis: succinyl-CoA + dihydrolipoamide -> CoA + S-succinyldihydrolipoamide [Zygmunt 2001]
Molecular weight in Brucella melitensis: 45000 Da (SDS-PAGE) [Zygmunt 2001]
Cloning in Brucella melitensis: sucB gene encoding E2o cloned, sequenced and expressed in Escherichia coli [Zygmunt 2001]
Application in Brucella melitensis: medicine (most pathogenic species for human) [Zygmunt 2001]
Cloning in Bartonella henselae: expression in Escherichia coli [Litwin 2004]; expression in Escherichia coli as a His-Nus A-tagged fusion protein [Kabeya 2003]
Application in Bartonella henselae: diagnostics the rSucB may be a candidate antigen for a specific serological diagnosis of Bartonella henselae infection Bartonella henselae [Kabeya 2003]
Natural substrates and products in Bos taurus: succinyl-CoA + dihydrolipoamide -> CoA + S-succinyldihydrolipoamide [Reed 1970, White 1980, Koike 1998, Koike 2000]
Source tissue in Bos taurus: kidney [Reed 1970, White 1980]
Cloning in Bos taurus: cDNA identification [Koike 1998]
Natural substrates and products in Cupriavidus necator: succinyl-CoA + dihydrolipoamide -> CoA + S-succinyldihydrolipoamide [Hein 1996, Knapp 2000]
Cloning in Cupriavidus necator: cloning of the whole 2-oxoglutarase dehydrogenase complex structural genes, heterologous expression in Escherichia coli XL1-Blue and in the kgdA mutant Pseudomonas putida JS 347 [Hein 1996]
Cloning in Bartonella quintana: expression in Escherichia coli [Gilmore 2003]
Application in Bartonella quintana: medicine (mounting of an anti-SucB response floows infection. Antibodies against Coxiella burnetti, Franciscella tularensis, and Rickettsia typhi also react with recombinant Bartonella SucB. Potential SuV antigenic cross-reactivity presents a challenge to the development of serodiagnostic tests for other intracellular pathogens that cause diseases such as Q fever, rickettsioses, brucelloses, tularemia, and other bartelloses) [Gilmore 2003]
Cloning in Bartonella vinsonii: expression in Escherichia coli [Gilmore 2003]
Application in Bartonella vinsonii: medicine (mounting of an anti-SucB response floows infection. Antibodies against Coxiella burnetti, Franciscella tularensis, and Rickettsia typhi also react with recombinant Bartonella SucB. Potential SuV antigenic cross-reactivity presents a challenge to the development of serodiagnostic tests for other intracellular pathogens that cause diseases such as Q fever, rickettsioses, brucelloses, tularemia, and other bartelloses) [Gilmore 2003]
Localisation in Gallus gallus: mitochondrion matrix [Cisar 2005]
Organism in Gallus gallus: enzyme is present at higher levels in ascites-resistant line broilers with ascites than in ascites resistant line broilers without ascites or ascites-susceptible line broilers with or without ascites [Cisar 2005]
Natural substrates and products in Azotobacter vinelandii: succinyl-CoA + dihydrolipoamide -> CoA + S-succinyldihydrolipoamide [Hein 1996, Knapp 2000, Koike 2000]
Natural substrates and products in Bacillus subtilis: succinyl-CoA + dihydrolipoamide -> CoA + S-succinyldihydrolipoamide [Hein 1996, Koike 2000]
Natural substrates and products in Saccharomyces cerevisiae: succinyl-CoA + dihydrolipoamide -> CoA + S-succinyldihydrolipoamide [Hein 1996, Takase 1996, Knapp 2000, Koike 2000]
Natural substrates and products in Acinetobacter lwoffii: succinyl-CoA + dihydrolipoamide -> CoA + S-succinyldihydrolipoamide [Hall 1974]
KM in Acinetobacter lwoffii: 0.06 mM for succinyl-CoA [Hall 1974]
Natural substrates and products in Enterococcus faecalis: succinyl-CoA + dihydrolipoamide -> CoA + S-succinyldihydrolipoamide [Knapp 2000, Koike 2000]
Natural substrates and products in Geobacillus stearothermophilus / Haemophilus influenzae / Pseudomonas aeruginosa: succinyl-CoA + dihydrolipoamide -> CoA + S-succinyldihydrolipoamide [Knapp 2000]
Natural substrates and products in Brucella abortus / Brucella abortus S19 / Brucella anthropi / Phyllobacterium myrsinacearum: succinyl-CoA + dihydrolipoamide -> CoA + S-succinyldihydrolipoamide [Zygmunt 2001]
Natural substrates and products in Brucella melitensis 16M: succinyl-CoA + dihydrolipoamide -> CoA + S-succinyldihydrolipoamide [Zygmunt 2001]
Substrates and products in Yarrowia lipolytica WSH-Z06: succinyl-CoA + DL-dihydrolipoamide -> CoA + S-succinyldihydrolipoamide [Guo 2016b]
Natural substrates and products in Xanthomonas citri 29-1 / Xanthomonas oryzae pv. oryzae PXO99A: succinyl-CoA + enzyme N6-(dihydrolipoyl)lysine -> CoA + enzyme N6-(S-succinyldihydrolipoyl)lysine [Chen 2019]

Enzyme: EC 2.3.1.61: dihydrolipoyllysine-residue succinyltransferase.
Protein in Danio rerio: gene zdlst [Kessler 2015]
Names used in Danio rerio: dihydrolipoyl succinyltransferase [Kessler 2015]; DLST [Kessler 2015]
Protein in Macaca fuscata: japanese monkey [Takase 1996]
Protein in Xanthomonas citri: studied in [Chen 2019]
Names used in Xanthomonas citri: dihydrolipoamide S-succinyltransferase [Chen 2019]; DLST [Chen 2019]; SucB [Chen 2019]
Protein in Komagataeibacter xylinus: studied in [De Kok 1980]
Protein in Coxiella burnetii: sucB (Q9RH46) (nucleotide sequence deposited in the GenBank and DDBJ) [Nguyen 1999]
Protein in Corynebacterium glutamicum: aceF (Q8NNJ2) (synonym Brevibacterium lactofermentum) [Knapp 2000]; aceF (Q8NNJ2) [Hoffelder 2010]
Names used in Corynebacterium glutamicum: AceF [Hoffelder 2010]
Protein in Brucella melitensis: sucB (Q9L6H8) [Zygmunt 2001]
Protein in Bartonella henselae: studied in [Litwin 2004, Kabeya 2003]
Names used in Bartonella henselae: dihydrolipoamide succinyltransferase [Litwin 2004]
Protein in Bos taurus: studied in [Reed 1970, White 1980, Koike 1998, Koike 2000]
Protein in Cupriavidus necator: H16, wild-type, ATCC 17699 [Hein 1996]; studied in [Knapp 2000]
Protein in Bartonella quintana: sucB (Q6FYD4) [Gilmore 2003]
Names used in Bartonella quintana: dihydrolipoamide succinyltransferase [Gilmore 2003]
Protein in Bartonella vinsonii: sucB (Q8GCY1) (subsp. berkhoffii) [Gilmore 2003]
Names used in Bartonella vinsonii: dihydrolipoamide succinyltransferase [Gilmore 2003]
Protein in Gallus gallus: studied in [Cisar 2005]
Names used in Gallus gallus: dihydrolipoamide succinyltransferase [Cisar 2005]
Protein in Azotobacter vinelandii: sucB (P20708) [Hein 1996]; studied in [Knapp 2000, Koike 2000]
Protein in Bacillus subtilis: odhB (P16263) [Hein 1996]; studied in [Koike 2000]
Protein in Saccharomyces cerevisiae: KGD2 (P19262) (yeast) [Hein 1996]; yeast [Takase 1996, Knapp 2000, Koike 2000]
Protein in Acinetobacter lwoffii: studied in [Hall 1974]
Protein in Enterococcus faecalis: studied in [Knapp 2000, Koike 2000]
Protein in Geobacillus stearothermophilus / Haemophilus influenzae / Pseudomonas aeruginosa: studied in [Knapp 2000]
Protein in Brucella abortus / Brucella abortus S19 / Brucella anthropi / Phyllobacterium myrsinacearum: studied in [Zygmunt 2001]
Protein in Brucella melitensis 16M: sucB (Q9L6H8) [Zygmunt 2001]
Protein in Yarrowia lipolytica WSH-Z06: studied in [Guo 2016b]
Protein in Xanthomonas citri 29-1 / Xanthomonas oryzae pv. oryzae PXO99A: studied in [Chen 2019]
Protein in Yarrowia lipolytica E 150: YALI0_E16929g (Q6C5L8) [Guo 2016a]

References:
[Reed 1970] Reed, L.J.; Cox, D.J. Multienzyme complexes (1970), The Enzymes, 3rd Ed. (Boyer, P. D. , ed. ), 1, 213-240.
[De Kok 1980] De Kok, A.; Kornfeld, S.; Benziman, M.; Milner, Y. Subunit composition and partial reactions of the 2-oxoglutarate dehydrogenase complex of Acetobacter xylinum (1980), Eur. J. Biochem., 106, 49-58.
[Hein 1996] Hein, S.; Steinbuechel, A. Cloning and characterization of the Alcaligenes eutrophus 2-oxoglutarate dehydrogenase complex (1996), FEMS Microbiol. Lett., 136, 231-238.
[Hall 1974] Hall, E.R.; Weitzman, P.D.J. A continuous spectrophotometric assay for the transacylase (E2) component of pyruvate and alpha-oxoglutarate dehydrogenase enzyme complexes (1974), Anal. Biochem., 62, 286-290.
[White 1980] White, R.H.; Bleile, D.M.; Reed, L.J. Lipoic acid content of dihydrolipoyl transacylases determined by isotope dilution analysis (1980), Biochem. Biophys. Res. Commun., 94, 78-84.
[Takase 1996] Takase, C.; Nakano, K.; Ohta, S.; Nakagawa, S.; Matuda, S. Different distribution of dihydrolipoamide succinyltransferase, dihydrolipoamide acetyltransferase and ATP synthase beta-subunit in monkey brain (1996), In Vivo, 10, 495-502.
[Koike 1998] Koike, K.; Ishibashi, H.; Koike, M. Immunoreactivity of porcine heart dihydrolipoamide acetyl- and succinyl-transferases (PDC-E2, OGDC-E2) with primary biliary cirrhosis sera: characterization of the autoantigenic region and effects of enzymic delipoylation and relipoylation (1998), Hepatology, 27, 1467-1474.
[Nguyen 1999] Nguyen, S.V.; To, H.; Yamaguchi, T.; Fukushi, H.; Hirai, K. Characterization of the Coxiella burnetii sucB gene encoding an immunogenic dihydrolipoamide succinyltransferase (1999), Microbiol. Immunol., 43, 743-749.
[Knapp 2000] Knapp, J.E.; Carroll, D.; Lawson, J.E.; Ernst, S.R.; Reed, L.J.; Hackert, M.L. Expression, purification, and structural analysis of the trimeric form of the catalytic domain of the Escherichia coli dihydrolipoamide succinyltransferase (2000), Protein Sci., 9, 37-48.
[Koike 2000] Koike, K.; Suematsu, T.; Ehara, M. Cloning, overexpression and mutagenesis of cDNA encoding dihydrolipoamide succinyltransferase component of the porcine 2-oxoglutarate dehydrogenase complex (2000), Eur. J. Biochem., 267, 3005-3016.
[Zygmunt 2001] Zygmunt, M.S.; Diaz, M.A.; Teixeira-Gomes, A.P.; Cloeckaert, A. Cloning, nucleotide sequence, and expression of the Brucella melitensis sucB gene coding for an immunogenic dihydrolipoamide succinyltransferase homologous protein (2001), Infect. Immun., 69, 6537-6540.
[Gilmore 2003] Gilmore, R.D., Jr.; Carpio, A.M.; Kosoy, M.Y.; Gage, K.L. Molecular characterization of the sucB gene encoding the immunogenic dihydrolipoamide succinyltransferase protein of Bartonella vinsonii subsp. berkhoffii and Bartonella quintana (2003), Infect. Immun., 71, 4818-4822.
[Litwin 2004] Litwin, C.M.; Johnson, J.M.; Martins, T.B. The Bartonella henselae sucB gene encodes a dihydrolipoamide succinyltransferase protein reactive with sera from patients with cat-scratch disease (2004), J. Med. Microbiol., 53, 1221-1227.
[Kabeya 2003] Kabeya, H.; Maruyama, S.; Hirano, K.; Mikami, T. Cloning and expression of Bartonella henselae sucB gene encoding an immunogenic dihydrolipoamide succinyltransferase homologous protein (2003), Microbiol. Immunol., 47, 571-576.
[Cisar 2005] Cisar, C.R.; Balog, J.M.; Anthony, N.B.; Donoghue, A.M. Differential expression of cardiac muscle mitochondrial matrix proteins in broilers from ascites-resistant and susceptible lines (2005), Poult. Sci., 84, 704-708.
[Hoffelder 2010] Hoffelder, M.; Raasch, K.; van Ooyen, J.; Eggeling, L. The E2 domain of OdhA of Corynebacterium glutamicum has succinyltransferase activity dependent on lipoyl residues of the acetyltransferase AceF (2010), J. Bacteriol., 192, 5203-5211.
[Guo 2016a] Guo, H.; Madzak, C.; Du, G.; Zhou, J. Mutagenesis of conserved active site residues of dihydrolipoamide succinyltransferase enhances the accumulation of alpha-ketoglutarate in Yarrowia lipolytica (2016), Appl. Microbiol. Biotechnol., 100, 649-659.
[Kessler 2015] Kessler, M.; Berger, I.M.; Just, S.; Rottbauer, W. Loss of dihydrolipoyl succinyltransferase (DLST) leads to reduced resting heart rate in the zebrafish (2015), Basic Res. Cardiol., 110, 14.
[Guo 2016b] Guo, H.; Madzak, C.; Du, G.; Zhou, J. Mutagenesis of conserved active site residues of dihydrolipoamide succinyltransferase enhances the accumulation of alpha-ketoglutarate in Yarrowia lipolytica (2016), Appl. Microbiol. Biotechnol., 100, 649-659 .
[Chen 2019] Chen, B.; Long, Q.; Zhao, Y.; Wu, Y.; Ge, S.; Wang, P.; Yang, C.G.; Chi, Y.; Song, B.; Yang, S. Sulfone-based probes unraveled dihydrolipoamide S-succinyltransferase as an unprecedented target in phytopathogens (2019), J. Agric. Food Chem., 67, 6962-6969 .